Signaling with Hh ( Hedgehog signaling pathway )

Organism: Homo sapiens
Source: INOH (Pathway Commons 12) MI0026168; GO: smoothened signaling pathway (GO:0007224)

Contains the pathways:
- Inactivation of Ptc by Hh ( Hedgehog signaling pathway )

PMID: 19081070

Steps (the source gives no order):

Reaction 1: Translocation
Equation: Ci/Gli [cytosol] → Ci/Gli [nucleus]
Where:
  Ci/Gli: any of GLI3, GLI1, GLI2
PMID: 17916724, 11257109

Reaction 2: Transcription
Template: coding region of Hh target gene (IMR_0100839)
Product: transcript of Hh target gene (IGS_0000037) (RNA)
Location: nucleus
PMID: 11257109

Members (sub-pathways included) (10): DHH, GLI1, GLI2, GLI3, IGS_0000037, IHH, IMR_0100839, PTCH1, PTCH2, SHH
Drosophila melanogaster genes: hh